Pathway figure: Modeling therapy resistance via the EGFR signaling pathway.
Paper: Modeling therapy resistance via the EGFR signaling pathway. Christina Plattner, et al. FEBS J. 2019 Apr;286(7):1284-1286. PMC6850018, Figure 1
Text mining of the figure suggests these Homo sapiens genes: EGFR, GNB5, KRAS, PTEN, MTOR, MAX

Caption: Epidermal growth factor receptor signaling pathways and common mutations associated with therapy resistance (A) and systemic approach for the identification and validation of therapy resistance targets as well as mathematical modeling and simulation of therapy response (B).
